Interleukin-9 signaling

Organism: Homo sapiens
Source: Reactome R-HSA-8985947; GO: interleukin-9-mediated signaling pathway (GO:0038113)

Part of: Interleukin-2 family signaling

Interleukin 9 (IL9) binds interleukin 9 receptor a chain (IL9R) and the interleukin 2 receptor common gamma chain (IL2RG) to initiate IL9 signaling downstream cascade. IL9R colocalize with Interleukin 2 receptor α chain and MHC molecules in lipid rafts of human T lymphoma cells (Nizsalóczki et al. 2014). IL2RG is essential for IL9 dependent growth signal transduction (Kimura et al. 1995). IL9R (glycoprotein of 64 kDa) has saturable and specific binding sites with a Kd of 100 pM (Renauld et al. 1992). The activated IL9R complex recruits tyrosine kinase proteins from the Janus kinase (JAK) family: JAK1 (JAK1) and JAK3 (JAK3) for subsequent activation of the Signal transducer and activator of transcription (STAT) factors STAT1, STAT3 and STAT5. The activated STATs form STAT5 dimers and STAT1:STAT3 heterodimers (Neurath & Finotto 2016, Li & Rostami 2010).
References, PMID: 1376929, 7718508, 20020328, 25297818, 26976761

Steps, following the curated links (steps without a link are placed after those that make their inputs):

Step 1. JAK3 binds JAK3 inhibitors
Janus Kinase 3 (JAK3) binds and is inhibited by several small molecule drugs (Clark et al. 2014, Changelian et al. 2003, Flanagan et al. 2010, Dhillon 2017, Chi et al. 2020). The Janus kinases (JAKs) are a family of intracellular tyrosine kinases that play an essential role in the signaling of numerous cytokines that have been implicated in the pathogenesis of inflammatory diseases. Drugs that inhibit these kinases such as baricitinib, tofacitinib, ruxolitinib and tofacitinib are thus plausible candidates for treatment of severe host inflammatory reactions to viral infection (Peterson et al. 2020, Richardson et al. 2020).
Inputs: JAK3 inhibitors + JAK3
Outputs: JAK3:JAK3 inhibitors
Location: cytosol
Where:
  JAK3 inhibitors = any of LY3009104, ACP-196, INC424, CP-690550, ibrutinib
  LY3009104 = baricitinib [Guide to Pharmacology:7792]
  ACP-196 = acalabrutinib [Guide to Pharmacology:8912]
  INC424 = ruxolitinib [Guide to Pharmacology:5688]
  CP-690550 = tofacitinib [Guide to Pharmacology:5677]
  ibrutinib = ibrutinib [Guide to Pharmacology:6912]
  JAK3:JAK3 inhibitors = complex of JAK3 inhibitors, JAK3
References, PMID: 24417533, 14593182, 21105711, 29139090, 32278797, 31918398, 32032529

Step 2. IL2RG binds JAK3
Cytokine receptor common gamma subunit (IL2RG, IL-2 receptor gamma chain, Gc) associates with Tyrosine-protein kinase JAK3 (JAK3). The carboxyl-terminal region of IL2RG is important for this association (Miyazaki et al. 1994, Zhu et al. 1998, Russel et al. 2004, Chen et al.1997, Nelson et al.1994) as well as the FERM domain in JAK3 (Zhou et al. 2001).
Inputs: JAK3 [cytosol] + IL2RG [plasma membrane]
Outputs: IL2RG:JAK3 [plasma membrane]
Inhibited by: JAK3:JAK3 inhibitors [cytosol]
Where:
  IL2RG:JAK3 = complex of JAK3, IL2RG
References, PMID: 7973658, 9192665, 7973659, 11741532, 9553136, 7514277
Followed by: step 4
Leads on, in another pathway, to: IL21:IL21R:JAK1 binds IL2RG:JAK3 (in Interleukin-21 signaling); IL7:IL7R:JAK1 binds IL2RG:JAK3 (in Interleukin-7 signaling); Interleukin-2: IL2 receptor alpha:beta binds IL2 receptor gamma subunit (in Interleukin-2 signaling); IL15 binds IL2RB:JAK1 and IL2RG:JAK3 (in Interleukin-15 signaling); IL4:IL4R:JAK2 binds IL2RG:JAK3 (in Interleukin-4 and Interleukin-13 signaling); IL15:IL15RA binds IL2RB:JAK1 and IL2RG:JAK3 (in Interleukin-15 signaling)

Step 3. IL9R binds JAK1
Interleukin-9 receptor (IL9R) binds Tyrosine-protein kinase JAK1 (JAK1); this association is believed to be constitutive (Demoulin et al. 1996, Zhu et al 1997). The association is ascribed to a 98-residue juxta-membrane region within the BOX1 motif of the receptor that contains a Pro-X-Pro sequence preceded by a cluster of hydrophobic residues, a consensus sequence shared by many other cytokine receptors e.g. IL4R, IL7R, IL3R (Murakami et al. 1991, Zhu et al 1997).
Inputs: IL9R [plasma membrane] + JAK1 [cytosol]
Outputs: IL9R:JAK1 [plasma membrane]
Where:
  IL9R:JAK1 = complex of IL9R, JAK1
References, PMID: 8756628, 9261146, 1662392
Followed by: step 4

Step 4. IL9 binds IL9R:JAK1 and IL2RG:JAK3
Interleukin-9 (IL9) binds to the Interleukin-9 receptor (IL9R) and Cytokine common gamma chain subunit (IL2RG) forming a ligand-receptor complex (Kimura et al 1995, Nizsalóczki et al. 2014). IL2RG is essential for IL9 dependent growth signal transduction (Kimura et al. 1995). IL9R (glycoprotein of 64 kDa) has saturable and specific binding sites with a Kd of 100 pM (Renauld et al. 1992). IL9R colocalize with Interleukin-2 receptors and MHC molecules in lipid rafts of human T lymphoma cells so it is suggested that interactions within these membrane clusters could affect the assembly and signaling capability of the receptors (Nizsalóczki et al. 2014). Moreover, there is evidence that Tyrosine protein kinase JAK1 (JAK1) cooperates with Tyrosine protein kinase JAK3 (JAK3) in signaling through IL2RG-containing receptors (Haan et al. 2011).
Inputs: IL2RG:JAK3 [plasma membrane] + IL9R:JAK1 [plasma membrane] + IL9 [extracellular region]
Outputs: IL9:IL9R:JAK1:IL2RG:JAK3 [plasma membrane]
Where:
  IL9:IL9R:JAK1:IL2RG:JAK3 = complex of IL2RG:JAK3, IL9R:JAK1, IL9
References, PMID: 1376929, 7718508, 25297818, 21439476
Followed by: step 5

Step 5. IL9:IL9R:JAK1:IL2RG:JAK3 phosphorylates JAK3
Tyrosine-protein kinase JAK3 (JAK3) is believed to become phosphorylated after IL9:IL9R interaction as this is thought to be a mechanism common to all receptors that incorporate IL2RG (Haan et al. 2011). There is no clear evidence for JAK1 phosphorylation by IL9 treatment, except in pathological states (Hornakova et al. 2009, Gordon et al. 2010).
This is a black box event because phosphorylation of JAK3 is inferred from the signaling mechanism of the related IL2 receptor (Johnston et al. 1994).
Inputs: IL9:IL9R:JAK1:IL2RG:JAK3 [plasma membrane] + 3 ATP [cytosol]
Outputs: 3 ADP [cytosol] + IL9:IL9R:JAK1:IL2RG:p-Y904,939-JAK3 [plasma membrane]
Where:
  IL9:IL9R:JAK1:IL2RG:p-Y904,939-JAK3 = complex of IL2RG:p-Y904,939-JAK3, IL9R:JAK1, IL9
  IL2RG:p-Y904,939-JAK3 = complex of p-Y904,939-JAK3, IL2RG
  p-Y904,939-JAK3: with O4'-phospho-L-tyrosine at 904, O4'-phospho-L-tyrosine at 939
References, PMID: 8756628, 18250158, 7544789, 7929391, 8022485, 21439476
Followed by: step 6

Step 6. IL9R is phosphorylated by IL9:IL9R:JAK1:IL2RG:p-Y904,939-JAK3
Interleukin-9 receptor (IL9R) is phosphorylated after ligand-receptor interaction. IL9R tyrosine-407 is required for Interleukin-9 (IL9) mediated receptor tyrosine phosphorylation and STAT activation (Demoulin et al. 1996, Bauer et al. 1998).
This is a black box event because it is has not been established which of the JAKs phosphorylates IL9R.
Inputs: IL9:IL9R:JAK1:IL2RG:p-Y904,939-JAK3 [plasma membrane] + ATP [cytosol]
Outputs: ADP [cytosol] + IL9:p-Y407-IL9R:JAK1:IL2RG:p-904,939-JAK3 [plasma membrane]
Where:
  IL9:p-Y407-IL9R:JAK1:IL2RG:p-904,939-JAK3 = complex of IL2RG:p-Y904,939-JAK3, p-Y407-IL9R:JAK1, IL9
  p-Y407-IL9R:JAK1 = complex of p-Y407-IL9R, JAK1
  p-Y407-IL9R: with O4'-phospho-L-tyrosine at 407
References, PMID: 8756628, 9535918
Followed by: step 7

Step 7. STAT1, STAT3 or STAT5 bind IL9:p-Y407-IL9R:JAK1:IL2RG:p-904,939-JAK3
Signal transducer and activator of transcription 1-alpha/beta (STAT1), STAT3, STAT5A and STAT5B bind to the Interleukin-9:Interleukin-9 receptor (IL9:IL9R). Mutation of IL9R phosphorylated tyrosine-407 abolished activation of STAT1, STAT3 and STAT5 (Demoulin et al. 1996, Bauer et al. 1998). Other residues near this position are involved in determining which STAT binds to the receptor (Demoulin et al. 1999).
Inputs: STATs [cytosol] + IL9:p-Y407-IL9R:JAK1:IL2RG:p-904,939-JAK3 [plasma membrane]
Outputs: IL9:p-Y407-IL9R:JAK1:IL2RG:p-904,939-JAK3:STAT1,STAT3,STAT5A,STAT5B [plasma membrane]
Where:
  STATs = any of STAT1, STAT5A, STAT5B, STAT3
  IL9:p-Y407-IL9R:JAK1:IL2RG:p-904,939-JAK3:STAT1,STAT3,STAT5A,STAT5B = complex of STATs, IL9:p-Y407-IL9R:JAK1:IL2RG:p-904,939-JAK3
References, PMID: 10464327, 8756628, 9535918
Followed by: step 8

Step 8. IL9:p-Y116-IL9R:JAK1:IL2RG:p-904,939-JAK3:STAT3 phosphorylates STAT1, STAT3 or STAT5
Signal transducer and activator of transcription 1-alpha/beta (STAT1), STAT3, and STAT5A/STAT5B (collectively termed STAT5) are tyrosine phosphorylated in tyrosine residues 701, 705 and 649 respectively, in response to IL9 stimulation (Nizsalóczki et al. 2014, Yamasaki et al. 2010, Demoulin et al. 2001).
Inputs: IL9:p-Y407-IL9R:JAK1:IL2RG:p-904,939-JAK3:STAT1,STAT3,STAT5A,STAT5B [plasma membrane] + ATP [cytosol]
Outputs: ADP [cytosol] + IL9:p-Y407-IL9R:JAK1:IL2RG:p-904,939-JAK3:p-Y701-STAT1,p-Y705-STAT3,p-Y649-STAT5 [plasma membrane]
Where:
  IL9:p-Y407-IL9R:JAK1:IL2RG:p-904,939-JAK3:p-Y701-STAT1,p-Y705-STAT3,p-Y649-STAT5 = complex of p-Y701-STAT1,p-Y705-STAT3,p-Y694-STAT5A,p-STAT5B, IL9:p-Y407-IL9R:JAK1:IL2RG:p-904,939-JAK3
  p-Y701-STAT1,p-Y705-STAT3,p-Y694-STAT5A,p-STAT5B = any of p-Y701-STAT1(2-750), p-Y705-STAT3(1-770), p-Y694-STAT5A, p-STAT5B
  p-Y701-STAT1(2-750): with O4'-phospho-L-tyrosine at 701
  p-Y705-STAT3(1-770): with O4'-phospho-L-tyrosine at 705
  p-Y694-STAT5A, p-STAT5B = any of p-Y694-STAT5A, p-STAT5B
  p-Y694-STAT5A: with O4'-phospho-L-tyrosine at 694
  p-STAT5B: with phosphorylated residue
References, PMID: 20169197, 25297818, 11306517
Followed by: step 9

Step 9. IL9:p-Y407-IL9R:JAK1:IL2RG:p-904,939-JAK3:p-Y705-STAT3 dissociates from p-Y-STAT1, p-Y705-STAT3, p-STAT5
Signal transducer and activator of transcription 1-alpha/beta (STAT1), STAT3 and STAT5A/STAT5B (collectively termed STAT5) are believed to dissociate from the Interleukin 9:Interleukin 9 receptor complex.
STAT1 (Demoulin et al, 1996), STAT3 (Yamasaki et al. 2010) and STAT5 (Demoulin et al. 2000) have been identified as parts of complexes associated with DNA in the nucleus following IL9 stimulation. All 3 STATs are believed to follow the standard model for STAT signaling, namely dissociation from the receptor complex, dimerization and translocation to the nucleus (Demoulin et al. 2000, Demoulin et al. 2000, Levy & Darnell 2002).
Inputs: IL9:p-Y407-IL9R:JAK1:IL2RG:p-904,939-JAK3:p-Y701-STAT1,p-Y705-STAT3,p-Y649-STAT5 [plasma membrane]
Outputs: p-Y701-STAT1,p-Y705-STAT3,p-Y694-STAT5A,p-STAT5B [cytosol] + IL9:p-Y407-IL9R:JAK1:IL2RG:p-904,939-JAK3 [plasma membrane]
References, PMID: 20169197, 8756628, 12209125, 10919676, 11306517
Followed by: step 12, step 10, step 13

Step 10. p-Y701-STAT1 binds p-Y705-STAT3
Signal transducer and activator of transcription 1-alpha/beta (STAT1) and STAT3 dimerize.
Following IL9 induced STAT activation, heterodimers of tyrosine phosphorylated STAT1:STAT3 have been identified (Bauer et al. 1998).
Inputs: p-Y705-STAT3(2-770) + p-Y701-STAT1(2-750)
Outputs: p-Y701-STAT1:p-Y705-STAT3
Location: cytosol
Where:
  p-Y705-STAT3(2-770): with O4'-phospho-L-tyrosine at 705
  p-Y701-STAT1:p-Y705-STAT3 = complex of p-Y705-STAT3(2-770), p-Y701-STAT1(2-750)
References, PMID: 9535918
Followed by: step 11

Step 11. p-Y701-STAT1:p-Y705-STAT3 translocates from the cytosol to the nucleus
The Signal transducer and activator of transcription 1-alpha/beta (STAT1) -Signal transducer and activator of transcription 3 (STAT3) complex translocates from the cytosol to the nucleus. Interleukin-9 (IL9) stimulation induces STAT3 nuclear translocation and binding in vivo to the Eotaxin (CCL11) promoter (Yamasaki et al. 2010, Gounni et al. 2004). Interleukin-9 (IL9) stimulation induces mucin5AC, junB and c-myc transcription (Longphre et al. 1999, Kang et al, 1995).
This is a black box event because this evidence shows STAT3 translocation, but not translocation of a STAT1:STAT3 dimer.
Inputs: p-Y701-STAT1:p-Y705-STAT3 [cytosol]
Outputs: p-Y701-STAT1:p-Y705-STAT3 [nucleoplasm]
References, PMID: 20169197, 7775604, 10464327, 15294996, 10562299

Step 12. p-Y701-STAT1 dimerizes
Phosphorylated Signal transducer and activator of transcription 1-alpha/beta (STAT1) homodimerizes (Wenta et al. 2008). Following IL9 induced STAT activation, homodimers of tyrosine phosphorylated STAT1 have been identified (Bauer et al. 1998).
Inputs: 2 p-Y701-STAT1(2-750)
Outputs: p-Y-STAT1 dimer
Location: cytosol
Where:
  p-Y-STAT1 dimer = complex of 2 p-Y701-STAT1(2-750)
References, PMID: 9535918, 18591661
Follows, from another pathway: Phosphorylation of STAT1 on tyrosine-701 is enhanced by p-S172-IKBKE (in Turbulent (oscillatory, disturbed) flow shear stress activates signaling by PIEZO1 and integrins in endothelial cells)
Leads on, in another pathway, to: p-Y701-STAT1 dimer translocates from the cytosol to the nucleus (in Turbulent (oscillatory, disturbed) flow shear stress activates signaling by PIEZO1 and integrins in endothelial cells)

Step 13. p-Y694-STAT5A, p-STAT5B dimerizes
After phosphorylation on tyrosine-701, STAT1 forms an antiparallel dimer which exposes its nuclear import signal, causing translocation into the nucleus (Sekimoto et al. 1997, reviewed in McBride and Reich 2003). STAT1 is phosphorylated and imported into the nucleus in response to low-shear stress, a form of turbulent flow across endothelial cells (Lv et al. 2024).
Inputs: 2 p-Y694-STAT5A, p-STAT5B
Outputs: p-STAT5A,p-STAT5B dimer
Location: cytosol
Where:
  p-STAT5A,p-STAT5B dimer = complex of 2 p-Y694-STAT5A, p-STAT5B
References, PMID: 9535918, 12915721

Members (9): IL2RG, IL9, IL9R, JAK1, JAK3, STAT1, STAT3, STAT5A, STAT5B